MNXR153104: Nadh biliverdin reductase

Reaction: NADH (MNXM10) + H(+) (MNXM1) + biliverdin IXalpha (MNXM416) = (4Z,15Z)-bilirubin IXalpha (MNXM1371811) + NAD(+) (MNXM8)
Mass and charge balanced.
Compounds:
- NADH (MNXM10; chebi:57945), C21H27N7O14P2, charge -2, SMILES NC(=O)C1=CN([C@@H]2O[C@H](COP(=O)([O-])OP(=O)([O-])OC[C@H]3O[C@@H](N4C=NC5=C4N=CN=C5N)[C@H](O)[C@@H]3O)[C@@H](O)[C@H]2O)C=CC1
- H(+) (MNXM1; mnx:PROTON), H, charge 1, SMILES [H+]
- biliverdin IXalpha (MNXM416; chebi:57991), C33H32N4O6, charge -2, SMILES C=CC1=C(C)/C(=C/C2=N/C(=C\C3=C(CCC(=O)[O-])C(C)=C(/C=C4\NC(=O)C(C)=C4C=C)N3)C(CCC(=O)[O-])=C2C)NC1=O
- (4Z,15Z)-bilirubin IXalpha (MNXM1371811; chebi:57977), C33H34N4O6, charge -2, SMILES C=CC1=C(C)/C(=C/C2=C(C)C(CCC(=O)[O-])=C(CC3=C(CCC(=O)[O-])C(C)=C(/C=C4\NC(=O)C(C)=C4C=C)N3)N2)NC1=O
- NAD(+) (MNXM8; chebi:57540), C21H26N7O14P2, charge -1, SMILES NC(=O)C1=CC=C[N+]([C@@H]2O[C@H](COP(=O)([O-])OP(=O)([O-])OC[C@H]3O[C@@H](N4C=NC5=C4N=CN=C5N)[C@H](O)[C@@H]3O)[C@@H](O)[C@H]2O)=C1
EC numbers: 1.3.1.24 (biliverdin reductase)

The same reaction in each source database:
- BiGG BILIRED2 (Nadh biliverdin reductase): Nicotinamide adenine dinucleotide + Bilirubin cytosol = H+ + Nicotinamide adenine dinucleotide - reduced + Biliverdin cytosol
- KEGG R02391 (bilirubin:NAD+ oxidoreductase): Bilirubin + NAD+ <=> Biliverdin + NADH + H+
- Rhea 15797: (4Z,15Z)-bilirubin IXalpha + NAD(+) = biliverdin IXalpha + NADH + H(+)
- SABIO-RK 2333: NAD+ + Bilirubin = NADH + H+ + Biliverdin
- ModelSEED rxn01722 (Bilirubin:NAD+ oxidoreductase; R02391; bilirubin:NAD(P)+ oxidoreductase; biliverdin reductase): NAD + Bilirubin = NADH + H+ + Biliverdin
- VMH HMR_4764: h + Nicotinamide adenine dinucleotide - reduced + biliverdin(2-) => Nicotinamide adenine dinucleotide + bilirubin(2-)
